# beta2-toxin
KEGG ortholog K11057
Symbol: cpb2
